aminotransferase
KEGG ortholog K14254
Symbol: oxyQ

Reactions catalysed
- 4-Keto-anhydrotetracycline <=> 4-Amino-anhydrotetracycline (R09197)

Pathways
- Tetracycline biosynthesis (map00253)
- Biosynthesis of type II polyketide products (map01057)
- Metabolic pathways (map01100)
- Biosynthesis of secondary metabolites (map01110)

Modules
- Tetracycline/oxytetracycline biosynthesis, pretetramide => tetracycline/oxytetracycline (M00780)
- Chlortetracycline biosynthesis, pretetramide => chlortetracycline (M00823)

Functional classification
- KEGG Orthology (KO) > Brite Hierarchies > Protein families: metabolism > Polyketide biosynthesis proteins
- Polyketide biosynthesis proteins > Polyketide tailoring proteins > Others

References
- Zhang W et al. Engineered biosynthesis of a novel amidated polyketide, using the malonamyl-specific initiation module from the oxytetracycline polyketide synthase. Appl Environ Microbiol 72:2573-80 (2006) doi:10.1128/AEM.72.4.2573-2580.2006
- Pickens LB and Tang Y. Oxytetracycline biosynthesis. J Biol Chem 285:27509-15 (2010) doi:10.1074/jbc.R110.130419
- Zhang W et al. Identifying the minimal enzymes required for anhydrotetracycline biosynthesis. J Am Chem Soc 130:6068-9 (2008) doi:10.1021/ja800951e
